Pathway: LPS lipid A biosynthesis
Organism: Streptococcus pneumoniae (strain Taiwan19F-14)

Class: Bacterial outer membrane biogenesis

Member: Bifunctional protein GlmU, gene glmU (SPT_1216), UniProt C1CRR4, EC 2.7.7.23, 2.3.1.157
  alpha-D-glucosamine 1-phosphate + acetyl-CoA = N-acetyl-alpha-D-glucosamine 1-phosphate + CoA + H(+) [RHEA:13725]
  N-acetyl-alpha-D-glucosamine 1-phosphate + UTP + H(+) = UDP-N-acetyl-alpha-D-glucosamine + diphosphate [RHEA:13509]
  Cofactors: Mg(2+)
  Location: Cytoplasm
  Evidence for the pathway: by sequence model
